Participants:
- (2E,4E)-decadienoyl-CoA [trans,trans-deca-2,4-dienoyl-CoA(4−)]: CHEBI:62244; formula C31H46N7O17P3S, charge -4; SMILES CCCCC/C=C/C=C/C(=O)SCCNC(=O)CCNC(=O)[C@H](O)C(C)(C)COP(=O)([O-])OP(=O)([O-])OC[C@H]1O[C@@H](n2cnc3c(N)ncnc32)[C@H](O)[C@@H]1OP(=O)([O-])[O-]
- NADPH [NADPH(4−)]: CHEBI:57783; formula C21H26N7O17P3, charge -4; SMILES NC(=O)C1=CN([C@@H]2O[C@H](COP(=O)([O-])OP(=O)([O-])OC[C@H]3O[C@@H](n4cnc5c(N)ncnc54)[C@H](OP(=O)([O-])[O-])[C@@H]3O)[C@@H](O)[C@H]2O)C=CC1
- H(+) [hydron]: CHEBI:15378; formula H, charge 1; SMILES [H+]
- (3E)-decenoyl-CoA [trans-dec-3-enoyl-CoA(4−)]: CHEBI:84793; formula C31H48N7O17P3S, charge -4; SMILES CCCCCC/C=C/CC(=O)SCCNC(=O)CCNC(=O)[C@H](O)C(C)(C)COP(=O)([O-])OP(=O)([O-])OC[C@H]1O[C@@H](n2cnc3c(N)ncnc32)[C@H](O)[C@@H]1OP(=O)([O-])[O-]
- NADP(+) [NADP(3−)]: CHEBI:58349; formula C21H25N7O17P3, charge -3; SMILES NC(=O)c1ccc[n+]([C@@H]2O[C@H](COP(=O)([O-])OP(=O)([O-])OC[C@H]3O[C@@H](n4cnc5c(N)ncnc54)[C@H](OP(=O)([O-])[O-])[C@@H]3O)[C@@H](O)[C@H]2O)c1
Reaction SMILES (left to right): CCCCC/C=C/C=C/C(=O)SCCNC(=O)CCNC(=O)[C@H](O)C(C)(C)COP(=O)([O-])OP(=O)([O-])OC[C@H]1O[C@@H](N2C=NC3=C2N=CN=C3N)[C@H](O)[C@@H]1OP(=O)([O-])[O-].NC(=O)C1=CN([C@@H]2O[C@H](COP(=O)([O-])OP(=O)([O-])OC[C@H]3O[C@@H](N4C=NC5=C4N=CN=C5N)[C@H](OP(=O)([O-])[O-])[C@@H]3O)[C@@H](O)[C@H]2O)C=CC1.[H+]>>CCCCCC/C=C/CC(=O)SCCNC(=O)CCNC(=O)[C@H](O)C(C)(C)COP(=O)([O-])OP(=O)([O-])OC[C@H]1O[C@@H](N2C=NC3=C2N=CN=C3N)[C@H](O)[C@@H]1OP(=O)([O-])[O-].NC(=O)C1=CC=C[N+]([C@@H]2O[C@H](COP(=O)([O-])OP(=O)([O-])OC[C@H]3O[C@@H](N4C=NC5=C4N=CN=C5N)[C@H](OP(=O)([O-])[O-])[C@@H]3O)[C@@H](O)[C@H]2O)=C1
Status: approved, chemically balanced.

Enzymes curated in Swiss-Prot (4 proteins, 4 organisms):
- Mus musculus (Mouse): Decr2, Peroxisomal 2,4-dienoyl-CoA reductase [(3E)-enoyl-CoA-producing] (Q9WV68; experimental; PMID:10464321)
- Rattus norvegicus (Rat): Decr2, Peroxisomal 2,4-dienoyl-CoA reductase [(3E)-enoyl-CoA-producing] (Q9Z2M4; experimental; PMID:11514237)
- Danio rerio (Zebrafish) (Brachydanio rerio): decr2, Peroxisomal 2,4-dienoyl-CoA reductase [(3E)-enoyl-CoA-producing] (Q6NV34; by similarity)
- Pongo abelii (Sumatran orangutan) (Pongo pygmaeus abelii): DECR2, Peroxisomal 2,4-dienoyl-CoA reductase [(3E)-enoyl-CoA-producing] (Q5RBV3; by similarity)

Literature: PMID:11514237

These participants make up RHEA:44916: (2E,4E)-decadienoyl-CoA + NADPH + H(+) = (3E)-decenoyl-CoA + NADP(+)
Specific form of: a (2E,4E)-dienoyl-CoA + NADPH + H(+) = a 4,5-saturated-(3E)-enoyl-CoA + NADP(+) (RHEA:45912)
